# Lomustine (JAN/USP/INN)
KEGG drug D00363
Also called: Gleostine (TN)

Properties:
* Formula: C9H16ClN3O2
* Exact mass: 233.0931
* Mol weight: 233.69

Efficacy:
* Antineoplastic, Alkylating agent

Diseases:
* Hodgkin's lymphoma

Targets:
* DNA

Class:
* Antineoplastic
* DG01677  Alkylating agent
* DG01724  Nitrosourea

Classification:
* Anatomical Therapeutic Chemical (ATC) classification > L ANTINEOPLASTIC AND IMMUNOMODULATING AGENTS > L01 ANTINEOPLASTIC AGENTS > L01A ALKYLATING AGENTS > L01AD Nitrosoureas > L01AD02 Lomustine
* USP drug classification > Antineoplastics > Alkylating Agents > Nitrosoureas > Lomustine
* Drug groups > Antineoplastic > DG01677  Alkylating agent > DG01724  Nitrosourea

Comment:
* Nitrosourea
* Same as: C07079
* ATC code: L01AD02
* Product: D00363<US>

Cross-references:
* CAS: 13010-47-4
* PubChem: 7847429
* ChEBI: 6520
* LigandBox: D00363
* NIKKAJI: J3.122D
